microtubule-associated protein 7
KEGG ortholog K10433
Symbol: MAP7

[Functional classification]
- KEGG Orthology (KO) > Brite Hierarchies > Protein families: signaling and cellular processes > Cytoskeleton proteins
- Cytoskeleton proteins > Eukaryotic cytoskeleton proteins > Microtubules > Tubulin-binding proteins > Microtubule-associated proteins (MAPs)

[Genes in model organisms]
- Homo sapiens (human): MAP7
- Mus musculus (house mouse): Map7
- Rattus norvegicus (rat): Map7
- Danio rerio (zebrafish): map7b

[References]
- Bulinski JC et al. Rapid dynamics of the microtubule binding of ensconsin in vivo. J Cell Sci 114:3885-97 (2001) PMID:11719555
